# OBP2 regulon

Organism: Arabidopsis thaliana
Source: ATRM (Arabidopsis Transcriptional Regulatory Map)

Activated targets (6):
- CYP79B3 (AT2G22330), cytochrome P450, family 79, subfamily B, polypeptide 3: PMID 16740150
- ORG2 (AT3G56970), basic helix-loop-helix (bHLH) DNA-binding superfamily protein: PMID 16740149
- ORG3 (AT3G56980), basic helix-loop-helix (bHLH) DNA-binding superfamily protein: PMID 16740149
- CYP83B1 (AT4G31500), cytochrome P450, family 83, subfamily B, polypeptide 1: PMID 16740150
- CYP79B2 (AT4G39950), cytochrome P450, family 79, subfamily B, polypeptide 2: PMID 16740150
- MAM1 (AT5G23010), methylthioalkylmalate synthase 1: PMID 16740150

Regulator gene: AT1G07640, Dof-type zinc finger DNA-binding family protein
